Roles of the selected genes in the DSBR pathway
Associations between Single Nucleotide Polymorphisms (SNPs) in Double Strand DNA Repair Pathway Genes and Familial Breast Cancer. Mary E. Sehl, et al. Clin Cancer Res. ;15(6):2192-2203. PMC2778342, F2

Candidate Homo sapiens genes, from OCR of the figure and alias matching: ATM, CHEK2, TP53, BRIP1, BRCA1, ZNF350, RAD50, XRCC6, XRCC5, BRCA2, XRCC4, XRCC3, RAD54L, RAD51, LIG4, XRCC2, RAD52, H2AX, RAD21
